MNXR110288: R06483

Reaction: 2-methylpropanoyl-CoA + 7 malonyl-CoA + 5 methylmalonyl-CoA + 21 H(+) + 9 NADPH = 12 CO2 + 9 NADP(+) + 6,8a-seco-6,8a-deoxy-5-oxoavermectin "1b" aglycone + 13 CoA + 6 H2O
Mass and charge balanced.
Compounds:
- 2-methylpropanoyl-CoA (MNXM1104531; chebi:57338), C25H38N7O17P3S, charge -4, SMILES CC(C)C(=O)SCCNC(=O)CCNC(=O)[C@H](O)C(C)(C)COP(=O)([O-])OP(=O)([O-])OC[C@H]1O[C@@H](N2C=NC3=C2N=CN=C3N)[C@H](O)[C@@H]1OP(=O)([O-])[O-]
- malonyl-CoA (MNXM1106093; chebi:57384), C24H33N7O19P3S, charge -5, SMILES CC(C)(COP(=O)([O-])OP(=O)([O-])OC[C@H]1O[C@@H](N2C=NC3=C2N=CN=C3N)[C@H](O)[C@@H]1OP(=O)([O-])[O-])[C@@H](O)C(=O)NCCC(=O)NCCSC(=O)CC(=O)[O-]
- methylmalonyl-CoA (MNXM1107905; chebi:59916), C25H35N7O19P3S, charge -5, SMILES CC(C(=O)[O-])C(=O)SCCNC(=O)CCNC(=O)[C@H](O)C(C)(C)COP(=O)([O-])OP(=O)([O-])OC[C@H]1O[C@@H](N2C=NC3=C2N=CN=C3N)[C@H](O)[C@@H]1OP(=O)([O-])[O-]
- H(+) (MNXM1; mnx:PROTON), H, charge 1, SMILES [H+]
- NADPH (MNXM738702; chebi:57783), C21H26N7O17P3, charge -4, SMILES NC(=O)C1=CN([C@@H]2O[C@H](COP(=O)([O-])OP(=O)([O-])OC[C@H]3O[C@@H](N4C=NC5=C4N=CN=C5N)[C@H](OP(=O)([O-])[O-])[C@@H]3O)[C@@H](O)[C@H]2O)C=CC1
- CO2 (MNXM13; chebi:16526), CO2, charge 0, SMILES O=C=O
- NADP(+) (MNXM5; chebi:58349), C21H25N7O17P3, charge -3, SMILES NC(=O)C1=CC=C[N+]([C@@H]2O[C@H](COP(=O)([O-])OP(=O)([O-])OC[C@H]3O[C@@H](N4C=NC5=C4N=CN=C5N)[C@H](OP(=O)([O-])[O-])[C@@H]3O)[C@@H](O)[C@H]2O)=C1
- 6,8a-seco-6,8a-deoxy-5-oxoavermectin "1b" aglycone (MNXM6944; chebi:138850), C33H46O7, charge 0, SMILES CC1=C[C@H]2C(=O)O[C@H]3C[C@@H](C/C=C(\C)[C@@H](O)[C@@H](C)/C=C/C=C(\C)[C@]2(O)CC1=O)O[C@@]1(C=C[C@H](C)[C@@H](C(C)C)O1)C3
- CoA (MNXM727276; chebi:57287), C21H32N7O16P3S, charge -4, SMILES CC(C)(COP(=O)([O-])OP(=O)([O-])OC[C@H]1O[C@@H](N2C=NC3=C2N=CN=C3N)[C@H](O)[C@@H]1OP(=O)([O-])[O-])[C@@H](O)C(=O)NCCC(=O)NCCS
- H2O (WATER; mnx:WATER), H2O, charge 0, SMILES [H]O[H]

The same reaction in each source database:
- KEGG R06483: 2-Methylpropanoyl-CoA + 5 Methylmalonyl-CoA + 7 Malonyl-CoA + 9 NADPH + 9 H+ <=> 6,8a-Seco-6,8a-deoxy-5-oxoavermectin ''1b'' aglycone + 12 CO2 + 13 CoA + 6 H2O + 9 NADP+
- ModelSEED rxn15628 (R06483): 9 NADPH + 21 H+ + 7 Malonyl-CoA + Isobutyryl-CoA + 5 Methylmalonyl-CoA = 6 H2O + 9 NADP + 13 CoA + 12 CO2 + 6,8a-Seco-6,8a-deoxy-5-oxoavermectin ''1b'' aglycone
